# deoxycorticosterone
Type: metabolite

Targets:
Glucocorticoid receptor [NR3C1] (agonist; pIC50 7.2; human; PMID 8282004, 10747884)
Mineralocorticoid receptor [NR3C2] (agonist, selective; pIC50 11.0; human; PMID 8282004)